L-lysine degradation VIII

Source: MetaCyc pathway diagram

Processes:
1. H2O + NAD+ + lys => allysine + H+ + ammonium + NADH
   catalysed by: L-lysine ε-dehydrogenase (needs or is activated by lys) (inhibited by N-ethylmaleimide, Cu2+, p-chloromercuribenzoate, Hg2+); L-lysine 6-dehydrogenase (inhibited by p-chloromercuribenzoate, Pb2+, Hg2+)
2. allysine => 1-piperideine 6-carboxylate + H2O + H+

Identifier: PWY-5314
